ykuD
Bacillus subtilis 168, DBTBS 4.1

Genes
Genes Synonyms Direction Genome position Function COG ID
ykuD
- 1476518..1477012 COG1376S

Operon evidence: Northern blotting (0.9 kb transcript)
Reference: Kodama T, et al. (2000)

Promoters

Binding factor Regulation Location Absolute position Binding seq.(cis-element) Experimental evidence
SigK Promoter -38:+23 1477010..1477070 AATGTAGCAGGATGGGCTCCTCATCAATACTTATAAGTAAAAAAGGAGGATGAGGAAACTG Eichenberger P, et al. (2004): Race-PCR
Kodama T, et al. (2000): NB DB

Terminator

Terminator sequence Absolute position Position from stop codon Free energy [kcal/mol] Downstream of
TCACGATTAACCGGTAATGTTTTCTTATTTGTTT
     >>>>     <<<<
1476517..1476529
-11..1
-2.5
ykuD
